Equation: succinyl-CoA + (S)-malate = (S)-malyl-CoA + succinate
Left side:
- succinyl-CoA [succinyl-CoA(5−)]: CHEBI:57292; formula C25H35N7O19P3S, charge -5; SMILES CC(C)(COP(=O)([O-])OP(=O)([O-])OC[C@H]1O[C@@H](n2cnc3c(N)ncnc32)[C@H](O)[C@@H]1OP(=O)([O-])[O-])[C@@H](O)C(=O)NCCC(=O)NCCSC(=O)CCC(=O)[O-]
- (S)-malate [(S)-malate(2−)]: CHEBI:15589; formula C4H4O5, charge -2; SMILES O=C([O-])C[C@H](O)C(=O)[O-]
Right side:
- (S)-malyl-CoA [(3S)-3-carboxy-3-hydroxypropanoyl-CoA(5−)]: CHEBI:57317; formula C25H35N7O20P3S, charge -5; SMILES CC(C)(COP(=O)([O-])OP(=O)([O-])OC[C@H]1O[C@@H](n2cnc3c(N)ncnc32)[C@H](O)[C@@H]1OP(=O)([O-])[O-])[C@@H](O)C(=O)NCCC(=O)NCCSC(=O)C[C@H](O)C(=O)[O-]
- succinate [succinate(2−)]: CHEBI:30031; formula C4H4O4, charge -2; SMILES O=C([O-])CCC(=O)[O-]
Reaction SMILES (left to right): CC(C)(COP(=O)([O-])OP(=O)([O-])OC[C@H]1O[C@@H](N2C=NC3=C2N=CN=C3N)[C@H](O)[C@@H]1OP(=O)([O-])[O-])[C@@H](O)C(=O)NCCC(=O)NCCSC(=O)CCC(=O)[O-].O=C([O-])C[C@H](O)C(=O)[O-]>>CC(C)(COP(=O)([O-])OP(=O)([O-])OC[C@H]1O[C@@H](N2C=NC3=C2N=CN=C3N)[C@H](O)[C@@H]1OP(=O)([O-])[O-])[C@@H](O)C(=O)NCCC(=O)NCCSC(=O)C[C@H](O)C(=O)[O-].O=C([O-])CCC(=O)[O-]
Status: approved, chemically balanced.

Enzymes curated in Swiss-Prot (4 proteins, 2 organisms):
- Chloroflexus aurantiacus: smtB (Q1KLK0; experimental; PMID:16547052); smtA (Q1KLK1; experimental; PMID:16547052)
- Chloroflexus aurantiacus (strain ATCC 29366 / DSM 635 / J-10-fl): smtB (A9WC39); smtA (A9WC40)

Literature: PMID:16547052

Enzyme classification: EC 2.8.3.22, succinyl-CoA--L-malate CoA-transferase
Cross-references: KEGG R00406; MetaCyc RXN-8964
Rhea entry RHEA:38255.
